MNXR162355: Metabolism (Formation/Degradation) of ProProPro

Reaction: 3 L-proline = Prolyl-Prolyl-Proline + 2 H2O
Mass and charge balanced.

The same reaction in each source database:
- BiGG PROPROPROr (Metabolism (Formation/Degradation) of ProProPro): 3 L-Proline = 2 H2O H2O + Prolyl-Prolyl-Proline
- VMH PROPROPROr: 2 Water + Prolyl-Prolyl-Proline => 3 L-proline
